Kinetic measurements of one enzymatic reaction
Bos taurus: dopamine beta-monooxygenase (EC 1.14.17.1), DBH (P15101). Source: Evidence that dioxygen and substrate activation are tightly coupled in dopamine beta-monooxygenase. Implications for the reactive oxygen species (PMID 12966104).
  forward direction; tissue adrenal gland; concentration(4-(Trifluoromethyl)phenethylamine) 0.006 to 0.1 M, kcat/Km(4-(Trifluoromethyl)phenethylamine) 8 ± 1 M^-1 s^-1, concentration(Ascorbate) 0.01 M, concentration(O2) 0.000218 M

Reaction: O2 + L-Ascorbate + 4-(Trifluoromethyl)phenethylamine <-> H2O + Dehydroascorbate + 4-(Trifluoromethyl)phenylethanolamine (SABIO-RK)
MetaNetX Reaction: MNXR144441